Mexiletine
Mus musculus, Comparative Toxicogenomics Database, MeSH D008801

Effects on cell and tissue processes:
- Mexiletine results in decreased heart contraction, in Embryo, Mammalian, Myocytes, Cardiac, Stem Cells, Cell Line (PMID 32446838)
